Curated chemical-gene interactions, Comparative Toxicogenomics Database
Organism: Homo sapiens

The compound results in decreased expression of protein:
- CCND1, IKBKE (PMID 26177467)
- BCL2 (PMID 27373978)
- TXN2 (PMID 22761781)

The compound results in decreased activity of protein:
- KCNH2 (PMID 28551711)

The compound results in increased cleavage of protein:
- PARP1 (PMID 24535435)

The compound affects the activity of protein:
- TP53 (PMID 35435491)

Interactions in context:
- the compound promotes the reaction [TP53 protein results in increased expression of BAX mRNA] (PMID 24535435)
- pifithrin inhibits the reaction [the compound promotes the reaction [TP53 protein results in increased expression of BAX mRNA]] (PMID 24535435)
- the compound promotes the reaction [TP53 protein binds to BBC3 promoter] (PMID 24535435)
- the compound promotes the reaction [TP53 protein results in increased expression of BBC3 mRNA] (PMID 24535435)
- pifithrin inhibits the reaction [the compound promotes the reaction [TP53 protein results in increased expression of BBC3 mRNA]] (PMID 24535435)
- the compound results in increased cleavage of and results in increased activity of CASP3 protein (PMID 26177467, 27373978)
- the compound results in increased cleavage of and results in increased activity of CASP7 protein (PMID 26177467)
- the compound promotes the reaction [TP53 protein binds to CDKN1A promoter] (PMID 24535435)
- the compound promotes the reaction [TP53 protein results in increased expression of CDKN1A mRNA] (PMID 24535435)
- the compound inhibits the reaction [GSTP1 protein results in increased metabolism of 1-chloro-2,4-dinitrobenzene-glutathione conjugate] (PMID 23769903)
- the compound inhibits the reaction [NOX1 protein results in decreased activity of TP53 protein] (PMID 24535435)
- the compound promotes the reaction [Thiostrepton affects the expression of PRDX3 protein modified form] (PMID 22761781)
- the compound inhibits the reaction [SLC22A2 protein results in increased uptake of 4-(4-dimethylaminostyryl)-1-methylpyridinium] (PMID 21599003)
- [the compound results in decreased phosphorylation of and affects the localization of STAT3 protein] inhibits the reaction [STAT3 protein binds to SOX2 promoter] (PMID 27373978)
- the compound results in decreased phosphorylation of and affects the localization of STAT3 protein (PMID 27373978)
- the compound promotes the reaction [TP53 protein binds to TP53AIP1 promoter] (PMID 24535435)
- the compound results in increased stability of and results in increased activity of TP53 protein (PMID 24535435)

Effects on cell and tissue processes:
- the compound results in increased activation of cysteine-type endopeptidase activity involved in apoptotic process, in Cell Line, Tumor, Mitochondria (PMID 27373978)
- the compound affects ATP biosynthetic process, in HCT116 Cells (PMID 35435491)
- the compound metabolite affects ATP biosynthetic process, in HCT116 Cells (PMID 35435491)
- the compound results in increased cell death, in Umbilical Veins, Myocytes, Smooth Muscle, Cells, Cultured (PMID 25704409)
- the compound results in increased negative regulation of cell population proliferation, in Breast, Cell Line, Tumor (PMID 27446479)
- the compound results in increased negative regulation of cell population proliferation, in Breast, MCF-7 Cells (PMID 26177467)
- the compound results in increased negative regulation of mitotic cell cycle, in Breast, Cell Line, Tumor (PMID 27446479)
- the compound results in increased negative regulation of mitotic cell cycle, in Cell Line, Tumor (PMID 27373978)
- the compound results in increased positive regulation of cell death, in Cell Line, Tumor (PMID 24535435)
- the compound affects regulation of G2/M transition of mitotic cell cycle, in Breast, Cell Line, Tumor (PMID 27446479)
- the compound results in decreased respiratory electron transport chain, in Kidney Tubules, Proximal, Cells, Cultured, Mitochondria (PMID 25926417)
- [the compound results in decreased superoxide anion generation] which results in decreased abundance of Superoxides, in Breast, MCF-7 Cells (PMID 26177467)

Compound: Gentian Violet (MeSH D005840)
